Relations of Homo sapiens PSMA3 in Comparative Toxicogenomics Database, through Pathway Commons
Pathway Commons computed the links between genes from records about chemicals. Many just mean that two genes share a chemical or a treatment in the cited papers.

PSMA3 has its state changed by AQP7 [PMID 11972053, 32406909]; AQP9 [PMID 11972053, 19341753, 32406909]; AS3MT [PMID 28537708, 32406909]; CTSL [PMID 23968587, 32406909]; GSTO1 [PMID 16930657, 32406909]; PNP [PMID 12928150, 19248796, 32406909]; SLCO1B1 [PMID 16479312, 32406909].
PSMA3 is affected by 4,4'-sulfonyldiphenol [PMID 34186270]; Arsenic [PMID 25304211]; Bisphenol B [PMID 34186270]; FR900359 [PMID 37730182]; N-benzyloxycarbonyl-L-leucyl-L-leucyl-L-leucinal [PMID 15525353, 31806706]; Resveratrol [PMID 23557933]; acrolein [PMID 32699268, 32845096]; aflatoxin B1 [PMID 27153756]; alpha-pinene [PMID 32699268]; aristolochic acid A [PMID 33212167]; arsenite(3-) [PMID 32406909]; bisphenol A [PMID 29275510, 34186270]; bisphenol F [PMID 34186270]; bufalin [PMID 23091618]; caffeine [PMID 35688186]; cyclosporin A [PMID 20106945, 25562108]; dicrotophos [PMID 28302478]; dimethylarsinous acid [PMID 16507463]; doxorubicin [PMID 17346995]; hydrogen peroxide [PMID 20044591]; isotretinoin [PMID 20436886]; ivermectin [PMID 32959892]; nickel atom [PMID 25583101]; nickel subsulfide [PMID 12760830]; ozone [PMID 32699268, 32845096].
PSMA3 is affected by paracetamol [PMID 22230336]; phenethyl isothiocyanate; quinoline [PMID 18645022]; rotenone [PMID 27345029]; sarin [PMID 19522546]; sunitinib [PMID 31533062]; volatile organic compound [PMID 32699268]; vorinostat [PMID 27188386].
PSMA3 is in a complex with G3BP1; NFE2L1.